NPLC 0393
Rattus norvegicus, Comparative Toxicogenomics Database, MeSH C559056

NPLC 0393 results in decreased expression of mRNA:
- Col1a1 (PMID 21151953)

Interactions in context:
- NPLC 0393 inhibits the reaction [TGFB1 protein results in increased expression of COL1A1 mRNA] (PMID 21151953)
- NPLC 0393 inhibits the reaction [TGFB1 protein results in increased phosphorylation of SMAD3 protein] (PMID 21151953)
- NPLC 0393 results in decreased phosphorylation of and results in decreased localization of SMAD3 protein (PMID 21151953)
